Coq4 (MGI:MGI:1098826)
GO-CAM causal activity model. Organism: Mus musculus.

Annotated activities:
- Coq4 has no recorded molecular function [no data found: GO_REF:0000015]
Other statements:
- Coq4 (located in mitochondrion) [high throughput direct assay: PMID 18614015]